Possible Homo sapiens genes, matched automatically to the figure's text: EPO, EPOR, JAK2, SOCS3
Possible Mus musculus genes, matched automatically to the figure's text: Epo, Epor, Jak2, Socs3

Caption: The process diagram of the EPO-induced JAK2/STAT5 signaling pathway model is shown according to Systems Biology Graphical Notation. The binding of the ligand EPO to its cognate receptor results in the phosphorylation of first JAK2 and then of the EPOR (pEPORpJAK2). STAT5 is recruited by pEPOR and phosphorylated by pJAK2 and translocates to the nucleus where it induces the transcription of the negative feedback regulators CISH mRNA and SOCS3 mRNA. Protein tyrosine phosphatase (PTP) regulates the dephosphorylation of the EPOR-JAK2 complex.
Paper: Identification of Cell Type-Specific Differences in Erythropoietin Receptor Signaling in Primary Erythroid and Lung Cancer Cells. Ruth Merkle, et al. PLoS Comput Biol. 2016 Aug;12(8):e1005049. PMC4975441, F4
Pathway figure: Identification of Cell Type-Specific Differences in Erythropoietin Receptor Signaling in Primary Erythroid and Lung Cancer Cells
